MNXR111723: reaction in the MetaNetX namespace

Reaction: Farnesal (MNXM7347) = Farnesol (MNXM7348)
Not balanced or not checked.

The same reaction in each source database:
- KEGG R08145: Farnesol <=> Farnesal
